Ortholog: splicing regulator RBM11
KEGG ortholog K25005
Symbol: RBM11

Functional classification:
KEGG Orthology (KO) > Brite Hierarchies > Protein families: genetic information processing > Spliceosome
Spliceosome > Other splicing related proteins > Spliceosome associated proteins (SAPs) > RNA binding proteins (RBPs)

Genes in model organisms:
Homo sapiens (human): RBM11
Mus musculus (house mouse): Rbm11
Rattus norvegicus (rat): Rbm11
Danio rerio (zebrafish): rbm11

Cross-references:
GO: 0008266

References:
Pedrotti S et al. The RNA recognition motif protein RBM11 is a novel tissue-specific splicing regulator. Nucleic Acids Res 40:1021-32 (2012) PMID:21984414
